# 7(1)-Hydroxychlorophyllide a <=> Chlorophyllide
KEGG reaction R09066

Equation
7(1)-Hydroxychlorophyllide a <=> Chlorophyllide

Compounds
* Chlorophyllide (C02139, C35H34MgN4O5)
* 7(1)-Hydroxychlorophyllide a (C16540, C35H34MgN4O6)

Substrate-product pairs
* Chlorophyllide / 7(1)-Hydroxychlorophyllide a (RC00269)

Pathways
* Porphyrin metabolism (map00860)
* Metabolic pathways (map01100)
* Biosynthesis of secondary metabolites (map01110)

Comment
* hydroxy-chlorophyllide a reductase
